Organism: Bos taurus

Pathways
De Novo Triacylglycerol Biosynthesis TG(14:0/20:3(5Z,8Z,11Z)/22:0) (SMP0072987); De Novo Triacylglycerol Biosynthesis TG(14:0/20:3(5Z,8Z,11Z)/22:1(13Z)) (SMP0072988); De Novo Triacylglycerol Biosynthesis TG(14:0/20:3(5Z,8Z,11Z)/22:2(13Z,16Z)) (SMP0072989); De Novo Triacylglycerol Biosynthesis TG(14:0/20:3(5Z,8Z,11Z)/22:4(7Z,10Z,13Z,16Z)) (SMP0072990); De Novo Triacylglycerol Biosynthesis TG(14:0/20:3(5Z,8Z,11Z)/22:5(4Z,7Z,10Z,13Z,16Z)) (SMP0072991); De Novo Triacylglycerol Biosynthesis TG(14:0/20:3(5Z,8Z,11Z)/22:5(7Z,10Z,13Z,16Z,19Z)) (SMP0072992); De Novo Triacylglycerol Biosynthesis TG(14:0/20:3(5Z,8Z,11Z)/22:6(4Z,7Z,10Z,13Z,16Z,19Z)) (SMP0072993); De Novo Triacylglycerol Biosynthesis TG(14:0/20:3(5Z,8Z,11Z)/24:0) (SMP0072994); De Novo Triacylglycerol Biosynthesis TG(14:0/20:3(5Z,8Z,11Z)/24:1(15Z)) (SMP0072995); De Novo Triacylglycerol Biosynthesis TG(14:0/20:3(8Z,11Z,14Z)/20:3(8Z,11Z,14Z)) (SMP0072996); De Novo Triacylglycerol Biosynthesis TG(14:0/20:3(8Z,11Z,14Z)/20:4(5Z,8Z,11Z,14Z)) (SMP0072997); De Novo Triacylglycerol Biosynthesis TG(14:0/20:3(8Z,11Z,14Z)/20:4(8Z,11Z,14Z,17Z)) (SMP0072998); De Novo Triacylglycerol Biosynthesis TG(14:0/20:3(8Z,11Z,14Z)/20:5(5Z,8Z,11Z,14Z,17Z)) (SMP0072999); De Novo Triacylglycerol Biosynthesis TG(14:0/20:3(8Z,11Z,14Z)/22:0) (SMP0073000); De Novo Triacylglycerol Biosynthesis TG(14:0/20:3(8Z,11Z,14Z)/22:1(13Z)) (SMP0073001); De Novo Triacylglycerol Biosynthesis TG(14:0/20:3(8Z,11Z,14Z)/22:2(13Z,16Z)) (SMP0073002); De Novo Triacylglycerol Biosynthesis TG(14:0/20:3(8Z,11Z,14Z)/22:4(7Z,10Z,13Z,16Z)) (SMP0073003); De Novo Triacylglycerol Biosynthesis TG(14:0/20:3(8Z,11Z,14Z)/22:5(4Z,7Z,10Z,13Z,16Z)) (SMP0073004); De Novo Triacylglycerol Biosynthesis TG(14:0/20:3(8Z,11Z,14Z)/22:5(7Z,10Z,13Z,16Z,19Z)) (SMP0073005); De Novo Triacylglycerol Biosynthesis TG(14:0/20:3(8Z,11Z,14Z)/22:6(4Z,7Z,10Z,13Z,16Z,19Z)) (SMP0073006); De Novo Triacylglycerol Biosynthesis TG(14:0/20:3(8Z,11Z,14Z)/24:0) (SMP0073007); De Novo Triacylglycerol Biosynthesis TG(14:0/20:3(8Z,11Z,14Z)/24:1(15Z)) (SMP0073008); De Novo Triacylglycerol Biosynthesis TG(14:0/20:4(5Z,8Z,11Z,14Z)/20:4(5Z,8Z,11Z,14Z)) (SMP0073009); De Novo Triacylglycerol Biosynthesis TG(14:0/20:4(5Z,8Z,11Z,14Z)/20:4(8Z,11Z,14Z,17Z)) (SMP0073010); De Novo Triacylglycerol Biosynthesis TG(14:0/20:4(5Z,8Z,11Z,14Z)/20:5(5Z,8Z,11Z,14Z,17Z)) (SMP0073011); De Novo Triacylglycerol Biosynthesis TG(14:0/20:4(5Z,8Z,11Z,14Z)/22:0) (SMP0073012); De Novo Triacylglycerol Biosynthesis TG(14:0/20:4(5Z,8Z,11Z,14Z)/22:1(13Z)) (SMP0073013); De Novo Triacylglycerol Biosynthesis TG(14:0/20:4(5Z,8Z,11Z,14Z)/22:2(13Z,16Z)) (SMP0073014); De Novo Triacylglycerol Biosynthesis TG(14:0/20:4(5Z,8Z,11Z,14Z)/22:4(7Z,10Z,13Z,16Z)) (SMP0073015); De Novo Triacylglycerol Biosynthesis TG(14:0/20:4(5Z,8Z,11Z,14Z)/22:5(4Z,7Z,10Z,13Z,16Z)) (SMP0073016); De Novo Triacylglycerol Biosynthesis TG(14:0/20:4(5Z,8Z,11Z,14Z)/22:5(7Z,10Z,13Z,16Z,19Z)) (SMP0073017); De Novo Triacylglycerol Biosynthesis TG(14:0/20:4(5Z,8Z,11Z,14Z)/22:6(4Z,7Z,10Z,13Z,16Z,19Z)) (SMP0073018); De Novo Triacylglycerol Biosynthesis TG(14:0/20:4(5Z,8Z,11Z,14Z)/24:0) (SMP0073019); De Novo Triacylglycerol Biosynthesis TG(14:0/20:4(5Z,8Z,11Z,14Z)/24:1(15Z)) (SMP0073020); De Novo Triacylglycerol Biosynthesis TG(14:0/20:4(8Z,11Z,14Z,17Z)/20:4(8Z,11Z,14Z,17Z)) (SMP0073021); De Novo Triacylglycerol Biosynthesis TG(14:0/20:4(8Z,11Z,14Z,17Z)/20:5(5Z,8Z,11Z,14Z,17Z)) (SMP0073022); De Novo Triacylglycerol Biosynthesis TG(14:0/20:4(8Z,11Z,14Z,17Z)/22:0) (SMP0073023); De Novo Triacylglycerol Biosynthesis TG(14:0/20:4(8Z,11Z,14Z,17Z)/22:1(13Z)) (SMP0073024); De Novo Triacylglycerol Biosynthesis TG(14:0/20:4(8Z,11Z,14Z,17Z)/22:2(13Z,16Z)) (SMP0073025); De Novo Triacylglycerol Biosynthesis TG(14:0/20:4(8Z,11Z,14Z,17Z)/22:4(7Z,10Z,13Z,16Z)) (SMP0073026); De Novo Triacylglycerol Biosynthesis TG(14:0/20:4(8Z,11Z,14Z,17Z)/22:5(4Z,7Z,10Z,13Z,16Z)) (SMP0073027); De Novo Triacylglycerol Biosynthesis TG(14:0/20:4(8Z,11Z,14Z,17Z)/22:5(7Z,10Z,13Z,16Z,19Z)) (SMP0073028); De Novo Triacylglycerol Biosynthesis TG(14:0/20:4(8Z,11Z,14Z,17Z)/22:6(4Z,7Z,10Z,13Z,16Z,19Z)) (SMP0073029); De Novo Triacylglycerol Biosynthesis TG(14:0/20:4(8Z,11Z,14Z,17Z)/24:0) (SMP0073030); De Novo Triacylglycerol Biosynthesis TG(14:0/20:4(8Z,11Z,14Z,17Z)/24:1(15Z)) (SMP0073031); De Novo Triacylglycerol Biosynthesis TG(14:0/20:5(5Z,8Z,11Z,14Z,17Z)/20:5(5Z,8Z,11Z,14Z,17Z)) (SMP0073032); De Novo Triacylglycerol Biosynthesis TG(14:0/20:5(5Z,8Z,11Z,14Z,17Z)/22:0) (SMP0073033); De Novo Triacylglycerol Biosynthesis TG(14:0/20:5(5Z,8Z,11Z,14Z,17Z)/22:1(13Z)) (SMP0073034); De Novo Triacylglycerol Biosynthesis TG(14:0/20:5(5Z,8Z,11Z,14Z,17Z)/22:2(13Z,16Z)) (SMP0073035); De Novo Triacylglycerol Biosynthesis TG(14:0/20:5(5Z,8Z,11Z,14Z,17Z)/22:4(7Z,10Z,13Z,16Z)) (SMP0073036); De Novo Triacylglycerol Biosynthesis TG(14:0/20:5(5Z,8Z,11Z,14Z,17Z)/22:5(4Z,7Z,10Z,13Z,16Z)) (SMP0073037); De Novo Triacylglycerol Biosynthesis TG(14:0/20:5(5Z,8Z,11Z,14Z,17Z)/22:5(7Z,10Z,13Z,16Z,19Z)) (SMP0073038); De Novo Triacylglycerol Biosynthesis TG(14:0/20:5(5Z,8Z,11Z,14Z,17Z)/22:6(4Z,7Z,10Z,13Z,16Z,19Z)) (SMP0073039); De Novo Triacylglycerol Biosynthesis TG(14:0/20:5(5Z,8Z,11Z,14Z,17Z)/24:0) (SMP0073040); De Novo Triacylglycerol Biosynthesis TG(14:0/20:5(5Z,8Z,11Z,14Z,17Z)/24:1(15Z)) (SMP0073041); De Novo Triacylglycerol Biosynthesis TG(14:0/22:0/22:0) (SMP0073042); De Novo Triacylglycerol Biosynthesis TG(14:0/22:0/22:1(13Z)) (SMP0073043); De Novo Triacylglycerol Biosynthesis TG(14:0/22:0/22:2(13Z,16Z)) (SMP0073044); De Novo Triacylglycerol Biosynthesis TG(14:0/22:0/22:4(7Z,10Z,13Z,16Z)) (SMP0073045); De Novo Triacylglycerol Biosynthesis TG(14:0/22:0/22:5(4Z,7Z,10Z,13Z,16Z)) (SMP0073046); De Novo Triacylglycerol Biosynthesis TG(14:0/22:0/22:5(7Z,10Z,13Z,16Z,19Z)) (SMP0073047); De Novo Triacylglycerol Biosynthesis TG(14:0/22:0/22:6(4Z,7Z,10Z,13Z,16Z,19Z)) (SMP0073048); De Novo Triacylglycerol Biosynthesis TG(14:0/22:0/24:0) (SMP0073049); De Novo Triacylglycerol Biosynthesis TG(14:0/22:0/24:1(15Z)) (SMP0073050); De Novo Triacylglycerol Biosynthesis TG(14:0/22:1(13Z)/22:1(13Z)) (SMP0073051); De Novo Triacylglycerol Biosynthesis TG(14:0/22:1(13Z)/22:2(13Z,16Z)) (SMP0073052); De Novo Triacylglycerol Biosynthesis TG(14:0/22:1(13Z)/22:4(7Z,10Z,13Z,16Z)) (SMP0073053); De Novo Triacylglycerol Biosynthesis TG(14:0/22:1(13Z)/22:5(4Z,7Z,10Z,13Z,16Z)) (SMP0073054); De Novo Triacylglycerol Biosynthesis TG(14:0/22:1(13Z)/22:5(7Z,10Z,13Z,16Z,19Z)) (SMP0073055); De Novo Triacylglycerol Biosynthesis TG(14:0/22:1(13Z)/22:6(4Z,7Z,10Z,13Z,16Z,19Z)) (SMP0073056); De Novo Triacylglycerol Biosynthesis TG(14:0/22:1(13Z)/24:0) (SMP0073057); De Novo Triacylglycerol Biosynthesis TG(14:0/22:1(13Z)/24:1(15Z)) (SMP0073058); De Novo Triacylglycerol Biosynthesis TG(14:0/22:2(13Z,16Z)/22:2(13Z,16Z)) (SMP0073059); De Novo Triacylglycerol Biosynthesis TG(14:0/22:2(13Z,16Z)/22:4(7Z,10Z,13Z,16Z)) (SMP0073060); De Novo Triacylglycerol Biosynthesis TG(14:0/22:2(13Z,16Z)/22:5(4Z,7Z,10Z,13Z,16Z)) (SMP0073061); De Novo Triacylglycerol Biosynthesis TG(14:0/22:2(13Z,16Z)/22:5(7Z,10Z,13Z,16Z,19Z)) (SMP0073062); De Novo Triacylglycerol Biosynthesis TG(14:0/22:2(13Z,16Z)/22:6(4Z,7Z,10Z,13Z,16Z,19Z)) (SMP0073063); De Novo Triacylglycerol Biosynthesis TG(14:0/22:2(13Z,16Z)/24:0) (SMP0073064); De Novo Triacylglycerol Biosynthesis TG(14:0/22:2(13Z,16Z)/24:1(15Z)) (SMP0073065); De Novo Triacylglycerol Biosynthesis TG(14:0/22:4(7Z,10Z,13Z,16Z)/22:4(7Z,10Z,13Z,16Z)) (SMP0073066); De Novo Triacylglycerol Biosynthesis TG(14:0/22:4(7Z,10Z,13Z,16Z)/22:5(4Z,7Z,10Z,13Z,16Z)) (SMP0073067); De Novo Triacylglycerol Biosynthesis TG(14:0/22:4(7Z,10Z,13Z,16Z)/22:5(7Z,10Z,13Z,16Z,19Z)) (SMP0073068); De Novo Triacylglycerol Biosynthesis TG(14:0/22:4(7Z,10Z,13Z,16Z)/22:6(4Z,7Z,10Z,13Z,16Z,19Z)) (SMP0073069); De Novo Triacylglycerol Biosynthesis TG(14:0/22:4(7Z,10Z,13Z,16Z)/24:0) (SMP0073070); De Novo Triacylglycerol Biosynthesis TG(14:0/22:4(7Z,10Z,13Z,16Z)/24:1(15Z)) (SMP0073071); De Novo Triacylglycerol Biosynthesis TG(14:0/22:5(4Z,7Z,10Z,13Z,16Z)/22:5(4Z,7Z,10Z,13Z,16Z)) (SMP0073072); De Novo Triacylglycerol Biosynthesis TG(14:0/22:5(4Z,7Z,10Z,13Z,16Z)/22:5(7Z,10Z,13Z,16Z,19Z)) (SMP0073073); De Novo Triacylglycerol Biosynthesis TG(14:0/22:5(4Z,7Z,10Z,13Z,16Z)/22:6(4Z,7Z,10Z,13Z,16Z,19Z)) (SMP0073074); De Novo Triacylglycerol Biosynthesis TG(14:0/22:5(4Z,7Z,10Z,13Z,16Z)/24:0) (SMP0073075); De Novo Triacylglycerol Biosynthesis TG(14:0/22:5(4Z,7Z,10Z,13Z,16Z)/24:1(15Z)) (SMP0073076); De Novo Triacylglycerol Biosynthesis TG(14:0/22:5(7Z,10Z,13Z,16Z,19Z)/22:5(7Z,10Z,13Z,16Z,19Z)) (SMP0073077); De Novo Triacylglycerol Biosynthesis TG(14:0/22:5(7Z,10Z,13Z,16Z,19Z)/22:6(4Z,7Z,10Z,13Z,16Z,19Z)) (SMP0073078); De Novo Triacylglycerol Biosynthesis TG(14:0/22:5(7Z,10Z,13Z,16Z,19Z)/24:0) (SMP0073079); De Novo Triacylglycerol Biosynthesis TG(14:0/22:5(7Z,10Z,13Z,16Z,19Z)/24:1(15Z)) (SMP0073080); De Novo Triacylglycerol Biosynthesis TG(14:0/22:6(4Z,7Z,10Z,13Z,16Z,19Z)/22:6(4Z,7Z,10Z,13Z,16Z,19Z)) (SMP0073081); De Novo Triacylglycerol Biosynthesis TG(14:0/22:6(4Z,7Z,10Z,13Z,16Z,19Z)/24:0) (SMP0073082); De Novo Triacylglycerol Biosynthesis TG(14:0/22:6(4Z,7Z,10Z,13Z,16Z,19Z)/24:1(15Z)) (SMP0073083); De Novo Triacylglycerol Biosynthesis TG(14:0/24:0/24:0) (SMP0073084); De Novo Triacylglycerol Biosynthesis TG(14:0/24:0/24:1(15Z)) (SMP0073085); De Novo Triacylglycerol Biosynthesis TG(14:0/24:1(15Z)/24:1(15Z)) (SMP0073086); De Novo Triacylglycerol Biosynthesis TG(14:1(9Z)/14:1(9Z)/14:1(9Z)) (SMP0073087); De Novo Triacylglycerol Biosynthesis TG(14:1(9Z)/14:1(9Z)/15:0) (SMP0073088); De Novo Triacylglycerol Biosynthesis TG(14:1(9Z)/14:1(9Z)/16:0) (SMP0073089); De Novo Triacylglycerol Biosynthesis TG(14:1(9Z)/14:1(9Z)/16:1(9Z)) (SMP0073090); De Novo Triacylglycerol Biosynthesis TG(14:1(9Z)/14:1(9Z)/18:0) (SMP0073091); De Novo Triacylglycerol Biosynthesis TG(14:1(9Z)/14:1(9Z)/18:1(11Z)) (SMP0073092); De Novo Triacylglycerol Biosynthesis TG(14:1(9Z)/14:1(9Z)/18:1(9Z)) (SMP0073093); De Novo Triacylglycerol Biosynthesis TG(14:1(9Z)/14:1(9Z)/18:2(9Z,12Z)) (SMP0073094); De Novo Triacylglycerol Biosynthesis TG(14:1(9Z)/14:1(9Z)/18:3(6Z,9Z,12Z)) (SMP0073095); De Novo Triacylglycerol Biosynthesis TG(14:1(9Z)/14:1(9Z)/18:3(9Z,12Z,15Z)) (SMP0073096); De Novo Triacylglycerol Biosynthesis TG(14:1(9Z)/14:1(9Z)/18:4(6Z,9Z,12Z,15Z)) (SMP0073097); De Novo Triacylglycerol Biosynthesis TG(14:1(9Z)/14:1(9Z)/20:0) (SMP0073098); De Novo Triacylglycerol Biosynthesis TG(14:1(9Z)/14:1(9Z)/20:1(11Z)) (SMP0073099); De Novo Triacylglycerol Biosynthesis TG(14:1(9Z)/14:1(9Z)/20:2(11Z,14Z)) (SMP0073100); De Novo Triacylglycerol Biosynthesis TG(14:1(9Z)/14:1(9Z)/20:3(5Z,8Z,11Z)) (SMP0073101); De Novo Triacylglycerol Biosynthesis TG(14:1(9Z)/14:1(9Z)/20:3(8Z,11Z,14Z)) (SMP0073102); De Novo Triacylglycerol Biosynthesis TG(14:1(9Z)/14:1(9Z)/20:4(5Z,8Z,11Z,14Z)) (SMP0073103); De Novo Triacylglycerol Biosynthesis TG(14:1(9Z)/14:1(9Z)/20:4(8Z,11Z,14Z,17Z)) (SMP0073104); De Novo Triacylglycerol Biosynthesis TG(14:1(9Z)/14:1(9Z)/20:5(5Z,8Z,11Z,14Z,17Z)) (SMP0073105); De Novo Triacylglycerol Biosynthesis TG(14:1(9Z)/14:1(9Z)/22:0) (SMP0073106); De Novo Triacylglycerol Biosynthesis TG(14:1(9Z)/14:1(9Z)/22:1(13Z)) (SMP0073107); De Novo Triacylglycerol Biosynthesis TG(14:1(9Z)/14:1(9Z)/22:2(13Z,16Z)) (SMP0073108); De Novo Triacylglycerol Biosynthesis TG(14:1(9Z)/14:1(9Z)/22:4(7Z,10Z,13Z,16Z)) (SMP0073109); De Novo Triacylglycerol Biosynthesis TG(14:1(9Z)/14:1(9Z)/22:5(4Z,7Z,10Z,13Z,16Z)) (SMP0073110); De Novo Triacylglycerol Biosynthesis TG(14:1(9Z)/14:1(9Z)/22:5(7Z,10Z,13Z,16Z,19Z)) (SMP0073111); De Novo Triacylglycerol Biosynthesis TG(14:1(9Z)/14:1(9Z)/22:6(4Z,7Z,10Z,13Z,16Z,19Z)) (SMP0073112); De Novo Triacylglycerol Biosynthesis TG(14:1(9Z)/14:1(9Z)/24:0) (SMP0073113); De Novo Triacylglycerol Biosynthesis TG(14:1(9Z)/14:1(9Z)/24:1(15Z)) (SMP0073114); De Novo Triacylglycerol Biosynthesis TG(14:1(9Z)/15:0/15:0) (SMP0073115); De Novo Triacylglycerol Biosynthesis TG(14:1(9Z)/15:0/16:0) (SMP0073116); De Novo Triacylglycerol Biosynthesis TG(14:1(9Z)/15:0/16:1(9Z)) (SMP0073117); De Novo Triacylglycerol Biosynthesis TG(14:1(9Z)/15:0/18:0) (SMP0073118); De Novo Triacylglycerol Biosynthesis TG(14:1(9Z)/15:0/18:1(11Z)) (SMP0073119); De Novo Triacylglycerol Biosynthesis TG(14:1(9Z)/15:0/18:1(9Z)) (SMP0073120); De Novo Triacylglycerol Biosynthesis TG(14:1(9Z)/15:0/18:2(9Z,12Z)) (SMP0073121); De Novo Triacylglycerol Biosynthesis TG(14:1(9Z)/15:0/18:3(6Z,9Z,12Z)) (SMP0073122); De Novo Triacylglycerol Biosynthesis TG(14:1(9Z)/15:0/18:3(9Z,12Z,15Z)) (SMP0073123); De Novo Triacylglycerol Biosynthesis TG(14:1(9Z)/15:0/18:4(6Z,9Z,12Z,15Z)) (SMP0073124); De Novo Triacylglycerol Biosynthesis TG(14:1(9Z)/15:0/20:0) (SMP0073125); De Novo Triacylglycerol Biosynthesis TG(14:1(9Z)/15:0/20:1(11Z)) (SMP0073126); De Novo Triacylglycerol Biosynthesis TG(14:1(9Z)/15:0/20:2(11Z,14Z)) (SMP0073127); De Novo Triacylglycerol Biosynthesis TG(14:1(9Z)/15:0/20:3(5Z,8Z,11Z)) (SMP0073128); De Novo Triacylglycerol Biosynthesis TG(14:1(9Z)/15:0/20:3(8Z,11Z,14Z)) (SMP0073129); De Novo Triacylglycerol Biosynthesis TG(14:1(9Z)/15:0/20:4(5Z,8Z,11Z,14Z)) (SMP0073130); De Novo Triacylglycerol Biosynthesis TG(14:1(9Z)/15:0/20:4(8Z,11Z,14Z,17Z)) (SMP0073131); De Novo Triacylglycerol Biosynthesis TG(14:1(9Z)/15:0/20:5(5Z,8Z,11Z,14Z,17Z)) (SMP0073132); De Novo Triacylglycerol Biosynthesis TG(14:1(9Z)/15:0/22:0) (SMP0073133); De Novo Triacylglycerol Biosynthesis TG(14:1(9Z)/15:0/22:1(13Z)) (SMP0073134); De Novo Triacylglycerol Biosynthesis TG(14:1(9Z)/15:0/22:2(13Z,16Z)) (SMP0073135); De Novo Triacylglycerol Biosynthesis TG(14:1(9Z)/15:0/22:4(7Z,10Z,13Z,16Z)) (SMP0073136); De Novo Triacylglycerol Biosynthesis TG(14:1(9Z)/15:0/22:5(4Z,7Z,10Z,13Z,16Z)) (SMP0073137); De Novo Triacylglycerol Biosynthesis TG(14:1(9Z)/15:0/22:5(7Z,10Z,13Z,16Z,19Z)) (SMP0073138); De Novo Triacylglycerol Biosynthesis TG(14:1(9Z)/15:0/22:6(4Z,7Z,10Z,13Z,16Z,19Z)) (SMP0073139); De Novo Triacylglycerol Biosynthesis TG(14:1(9Z)/15:0/24:0) (SMP0073140); De Novo Triacylglycerol Biosynthesis TG(14:1(9Z)/15:0/24:1(15Z)) (SMP0073141); De Novo Triacylglycerol Biosynthesis TG(14:1(9Z)/16:0/16:0) (SMP0073142); De Novo Triacylglycerol Biosynthesis TG(14:1(9Z)/16:0/16:1(9Z)) (SMP0073143); De Novo Triacylglycerol Biosynthesis TG(14:1(9Z)/16:0/18:0) (SMP0073144); De Novo Triacylglycerol Biosynthesis TG(14:1(9Z)/16:0/18:1(11Z)) (SMP0073145); De Novo Triacylglycerol Biosynthesis TG(14:1(9Z)/16:0/18:1(9Z)) (SMP0073146); De Novo Triacylglycerol Biosynthesis TG(14:1(9Z)/16:0/18:2(9Z,12Z)) (SMP0073147); De Novo Triacylglycerol Biosynthesis TG(14:1(9Z)/16:0/18:3(6Z,9Z,12Z)) (SMP0073148); De Novo Triacylglycerol Biosynthesis TG(14:1(9Z)/16:0/18:3(9Z,12Z,15Z)) (SMP0073149); De Novo Triacylglycerol Biosynthesis TG(14:1(9Z)/16:0/18:4(6Z,9Z,12Z,15Z)) (SMP0073150); De Novo Triacylglycerol Biosynthesis TG(14:1(9Z)/16:0/20:0) (SMP0073151); De Novo Triacylglycerol Biosynthesis TG(14:1(9Z)/16:0/20:1(11Z)) (SMP0073152); De Novo Triacylglycerol Biosynthesis TG(14:1(9Z)/16:0/20:2(11Z,14Z)) (SMP0073153); De Novo Triacylglycerol Biosynthesis TG(14:1(9Z)/16:0/20:3(5Z,8Z,11Z)) (SMP0073154); De Novo Triacylglycerol Biosynthesis TG(14:1(9Z)/16:0/20:3(8Z,11Z,14Z)) (SMP0073155); De Novo Triacylglycerol Biosynthesis TG(14:1(9Z)/16:0/20:4(5Z,8Z,11Z,14Z)) (SMP0073156); De Novo Triacylglycerol Biosynthesis TG(14:1(9Z)/16:0/20:4(8Z,11Z,14Z,17Z)) (SMP0073157); De Novo Triacylglycerol Biosynthesis TG(14:1(9Z)/16:0/20:5(5Z,8Z,11Z,14Z,17Z)) (SMP0073158); De Novo Triacylglycerol Biosynthesis TG(14:1(9Z)/16:0/22:0) (SMP0073159); De Novo Triacylglycerol Biosynthesis TG(14:1(9Z)/16:0/22:1(13Z)) (SMP0073160); De Novo Triacylglycerol Biosynthesis TG(14:1(9Z)/16:0/22:2(13Z,16Z)) (SMP0073161); De Novo Triacylglycerol Biosynthesis TG(14:1(9Z)/16:0/22:4(7Z,10Z,13Z,16Z)) (SMP0073162); De Novo Triacylglycerol Biosynthesis TG(14:1(9Z)/16:0/22:5(4Z,7Z,10Z,13Z,16Z)) (SMP0073163); De Novo Triacylglycerol Biosynthesis TG(14:1(9Z)/16:0/22:5(7Z,10Z,13Z,16Z,19Z)) (SMP0073164); De Novo Triacylglycerol Biosynthesis TG(14:1(9Z)/16:0/22:6(4Z,7Z,10Z,13Z,16Z,19Z)) (SMP0073165); De Novo Triacylglycerol Biosynthesis TG(14:1(9Z)/16:0/24:0) (SMP0073166); De Novo Triacylglycerol Biosynthesis TG(14:1(9Z)/16:0/24:1(15Z)) (SMP0073167); De Novo Triacylglycerol Biosynthesis TG(14:1(9Z)/16:1(9Z)/16:1(9Z)) (SMP0073168); De Novo Triacylglycerol Biosynthesis TG(14:1(9Z)/16:1(9Z)/18:0) (SMP0073169); De Novo Triacylglycerol Biosynthesis TG(14:1(9Z)/16:1(9Z)/18:1(11Z)) (SMP0073170); De Novo Triacylglycerol Biosynthesis TG(14:1(9Z)/16:1(9Z)/18:1(9Z)) (SMP0073171); De Novo Triacylglycerol Biosynthesis TG(14:1(9Z)/16:1(9Z)/18:2(9Z,12Z)) (SMP0073172); De Novo Triacylglycerol Biosynthesis TG(14:1(9Z)/16:1(9Z)/18:3(6Z,9Z,12Z)) (SMP0073173); De Novo Triacylglycerol Biosynthesis TG(14:1(9Z)/16:1(9Z)/18:3(9Z,12Z,15Z)) (SMP0073174); De Novo Triacylglycerol Biosynthesis TG(14:1(9Z)/16:1(9Z)/18:4(6Z,9Z,12Z,15Z)) (SMP0073175); De Novo Triacylglycerol Biosynthesis TG(14:1(9Z)/16:1(9Z)/20:0) (SMP0073176); De Novo Triacylglycerol Biosynthesis TG(14:1(9Z)/16:1(9Z)/20:1(11Z)) (SMP0073177); De Novo Triacylglycerol Biosynthesis TG(14:1(9Z)/16:1(9Z)/20:2(11Z,14Z)) (SMP0073178); De Novo Triacylglycerol Biosynthesis TG(14:1(9Z)/16:1(9Z)/20:3(5Z,8Z,11Z)) (SMP0073179); De Novo Triacylglycerol Biosynthesis TG(14:1(9Z)/16:1(9Z)/20:3(8Z,11Z,14Z)) (SMP0073180); De Novo Triacylglycerol Biosynthesis TG(14:1(9Z)/16:1(9Z)/20:4(5Z,8Z,11Z,14Z)) (SMP0073181); De Novo Triacylglycerol Biosynthesis TG(14:1(9Z)/16:1(9Z)/20:4(8Z,11Z,14Z,17Z)) (SMP0073182); De Novo Triacylglycerol Biosynthesis TG(14:1(9Z)/16:1(9Z)/20:5(5Z,8Z,11Z,14Z,17Z)) (SMP0073183); De Novo Triacylglycerol Biosynthesis TG(14:1(9Z)/16:1(9Z)/22:0) (SMP0073184); De Novo Triacylglycerol Biosynthesis TG(14:1(9Z)/16:1(9Z)/22:1(13Z)) (SMP0073185); De Novo Triacylglycerol Biosynthesis TG(14:1(9Z)/16:1(9Z)/22:2(13Z,16Z)) (SMP0073186); De Novo Triacylglycerol Biosynthesis TG(14:1(9Z)/16:1(9Z)/22:4(7Z,10Z,13Z,16Z)) (SMP0073187); De Novo Triacylglycerol Biosynthesis TG(14:1(9Z)/16:1(9Z)/22:5(4Z,7Z,10Z,13Z,16Z)) (SMP0073188); De Novo Triacylglycerol Biosynthesis TG(14:1(9Z)/16:1(9Z)/22:5(7Z,10Z,13Z,16Z,19Z)) (SMP0073189); De Novo Triacylglycerol Biosynthesis TG(14:1(9Z)/16:1(9Z)/22:6(4Z,7Z,10Z,13Z,16Z,19Z)) (SMP0073190); De Novo Triacylglycerol Biosynthesis TG(14:1(9Z)/16:1(9Z)/24:0) (SMP0073191); De Novo Triacylglycerol Biosynthesis TG(14:1(9Z)/16:1(9Z)/24:1(15Z)) (SMP0073192); De Novo Triacylglycerol Biosynthesis TG(14:1(9Z)/18:0/18:0) (SMP0073193); De Novo Triacylglycerol Biosynthesis TG(14:1(9Z)/18:0/18:1(11Z)) (SMP0073194); De Novo Triacylglycerol Biosynthesis TG(14:1(9Z)/18:0/18:1(9Z)) (SMP0073195); De Novo Triacylglycerol Biosynthesis TG(14:1(9Z)/18:0/18:2(9Z,12Z)) (SMP0073196); De Novo Triacylglycerol Biosynthesis TG(14:1(9Z)/18:0/18:3(6Z,9Z,12Z)) (SMP0073197); De Novo Triacylglycerol Biosynthesis TG(14:1(9Z)/18:0/18:3(9Z,12Z,15Z)) (SMP0073198); De Novo Triacylglycerol Biosynthesis TG(14:1(9Z)/18:0/18:4(6Z,9Z,12Z,15Z)) (SMP0073199); De Novo Triacylglycerol Biosynthesis TG(14:1(9Z)/18:0/20:0) (SMP0073200); De Novo Triacylglycerol Biosynthesis TG(14:1(9Z)/18:0/20:1(11Z)) (SMP0073201); De Novo Triacylglycerol Biosynthesis TG(14:1(9Z)/18:0/20:2(11Z,14Z)) (SMP0073202); De Novo Triacylglycerol Biosynthesis TG(14:1(9Z)/18:0/20:3(5Z,8Z,11Z)) (SMP0073203); De Novo Triacylglycerol Biosynthesis TG(14:1(9Z)/18:0/20:3(8Z,11Z,14Z)) (SMP0073204); De Novo Triacylglycerol Biosynthesis TG(14:1(9Z)/18:0/20:4(5Z,8Z,11Z,14Z)) (SMP0073205); De Novo Triacylglycerol Biosynthesis TG(14:1(9Z)/18:0/20:4(8Z,11Z,14Z,17Z)) (SMP0073206); De Novo Triacylglycerol Biosynthesis TG(14:1(9Z)/18:0/20:5(5Z,8Z,11Z,14Z,17Z)) (SMP0073207); De Novo Triacylglycerol Biosynthesis TG(14:1(9Z)/18:0/22:0) (SMP0073208); De Novo Triacylglycerol Biosynthesis TG(14:1(9Z)/18:0/22:1(13Z)) (SMP0073209); De Novo Triacylglycerol Biosynthesis TG(14:1(9Z)/18:0/22:2(13Z,16Z)) (SMP0073210); De Novo Triacylglycerol Biosynthesis TG(14:1(9Z)/18:0/22:4(7Z,10Z,13Z,16Z)) (SMP0073211); De Novo Triacylglycerol Biosynthesis TG(14:1(9Z)/18:0/22:5(4Z,7Z,10Z,13Z,16Z)) (SMP0073212); De Novo Triacylglycerol Biosynthesis TG(14:1(9Z)/18:0/22:5(7Z,10Z,13Z,16Z,19Z)) (SMP0073213); De Novo Triacylglycerol Biosynthesis TG(14:1(9Z)/18:0/22:6(4Z,7Z,10Z,13Z,16Z,19Z)) (SMP0073214); De Novo Triacylglycerol Biosynthesis TG(14:1(9Z)/18:0/24:0) (SMP0073215); De Novo Triacylglycerol Biosynthesis TG(14:1(9Z)/18:0/24:1(15Z)) (SMP0073216); De Novo Triacylglycerol Biosynthesis TG(14:1(9Z)/18:1(11Z)/18:1(11Z)) (SMP0073217); De Novo Triacylglycerol Biosynthesis TG(14:1(9Z)/18:1(11Z)/18:1(9Z)) (SMP0073218); De Novo Triacylglycerol Biosynthesis TG(14:1(9Z)/18:1(11Z)/18:2(9Z,12Z)) (SMP0073219); De Novo Triacylglycerol Biosynthesis TG(14:1(9Z)/18:1(11Z)/18:3(6Z,9Z,12Z)) (SMP0073220); De Novo Triacylglycerol Biosynthesis TG(14:1(9Z)/18:1(11Z)/18:3(9Z,12Z,15Z)) (SMP0073221); De Novo Triacylglycerol Biosynthesis TG(14:1(9Z)/18:1(11Z)/18:4(6Z,9Z,12Z,15Z)) (SMP0073222); De Novo Triacylglycerol Biosynthesis TG(14:1(9Z)/18:1(11Z)/20:0) (SMP0073223); De Novo Triacylglycerol Biosynthesis TG(14:1(9Z)/18:1(11Z)/20:1(11Z)) (SMP0073224); De Novo Triacylglycerol Biosynthesis TG(14:1(9Z)/18:1(11Z)/20:2(11Z,14Z)) (SMP0073225); De Novo Triacylglycerol Biosynthesis TG(14:1(9Z)/18:1(11Z)/20:3(5Z,8Z,11Z)) (SMP0073226)

Protein: Dihydroxyacetone phosphate acyltransferase (gene GNPAT, UniProt A4IF87, BMDBP00212) (part 19 of 47)